Pathway: N-acetylmuramate degradation
Organism: Streptomyces avermitilis (strain ATCC 31267 / DSM 46492 / JCM 5070 / NBRC 14893 / NCIMB 12804 / NRRL 8165 / MA-4680)

Class: Amino-sugar metabolism

Member: N-acetylmuramic acid 6-phosphate etherase, gene murQ (SAV_3924), UniProt Q82GH3, EC 4.2.1.126
  N-acetyl-D-muramate 6-phosphate + H2O = N-acetyl-D-glucosamine 6-phosphate + (R)-lactate [RHEA:26410]
  Function: Specifically catalyzes the cleavage of the D-lactyl ether substituent of MurNAc 6-phosphate, producing GlcNAc 6-phosphate and D-lactate.
  Evidence for the pathway: by sequence model
